Organism: Homo sapiens

Steps (the source gives no order; links and order are inferred where one step's product is used by another):

1. Complex assembly
cytotoxic t lymphocyte serine protease (GZMA) [extracellular region] + CD36/FYN => TSP-1/CD36/FYN
Where:
  CD36/FYN = complex of FYN, CD36
  TSP-1/CD36/FYN = complex of cytotoxic t lymphocyte serine protease (GZMA), FYN, CD36
Followed by: step 2

2.
p38 (MAPK14) => p38 (MAPK14) {active}
Catalyst: TSP-1/CD36/FYN
Followed by: step 4

3.
p38 (MAPK14) => p38 (MAPK14) {active}
Catalyst: Caspase 3 (CASP3)
Followed by: step 4

4. Complex assembly
c-JUN + c-FOS => AP-1 {active}
Compartment: nucleus
Catalyst: p38 (MAPK14) {active}
Where:
  AP-1 {active} = complex of c-FOS, c-JUN
Followed by: apoptosis

Genes (7): CASP3, CD36, FOS, FYN, GZMA, JUN, MAPK14

Pathway: tsp-1 induced apoptosis in microvascular endothelial cell
BioCarta (as imported by the Pathway Interaction Database) tsp1pathway

Outcomes:
- apoptosis: positive regulators: AP-1 {active}